# Anethole (NF)
KEGG drug D02377

[Properties]
- Formula: C10H12O
- Exact mass: 148.0888
- Mol weight: 148.20
- Source: Foeniculum vulgare

[Efficacy]
- Pharmaceutic aid (flavor)

[Comment]
- Anethole: major constituent of Fennel
- Phenylpropanoid
- Same as: C10428

[Cross-references]
- CAS: 104-46-1
- PubChem: 7849436
- LigandBox: D02377
- NIKKAJI: J4.026F
